Relations of Homo sapiens (2-hydroxyphenyl)acetic acid in Comparative Toxicogenomics Database, through Pathway Commons

(2-hydroxyphenyl)acetic acid is produced from coumarin.